Upstream analysis focused on transcription factors after Foxa1 knockout in female bladders
Loss of FOXA1 Drives Sexually Dimorphic Changes in Urothelial Differentiation and Is an Independent Predictor of Poor Prognosis in Bladder Cancer. Opal L. Reddy, et al. Am J Pathol. 2015 May;185(5):1385-1395. PMC4419202, SF4

Upstream analysis focused on transcription factors after Foxa1 knockout in female bladders. For this analysis, focus was placed on identifying the transcriptional regulators of Krt14 and Krt10 because these keratins are implicated in human bladder cancer and associated with Foxa1/FOXA1 inactivation in murine and human tumors. Upstream analysis suggested Tp63 activation of Krt14. In addition, upstream pathway analysis suggested that the activation of MDM2 and RBL1 may be in part responsible for increased expression of Krt10.

Text mining of the figure suggests these Homo sapiens genes: RBL1, TCF3, TAF4B, NOTCH1, TP63, FOS, RELB, KRT10, MDM2, PROM1
